APC (adenomatous polyposis coli)
Signalling relations curated in SPIKE. Organism: Homo sapiens.

Member of: APC/CDC20 (complex); Axin/GSK3  (complex); APC/APC2 (family); APC/C-FZR1 (complex)
Upstream: TP53 inhibits (-) APC by transcription regulation. Investigators also found that phosphorylation of the  Ser15 and Ser392 residues conferred p53 activation of  the adenomatosis polyposis coli (APC) gene, whereas  non-phosphorylated p53 served as a repressor of APC. [Riley 2008, PMID 18431400]
Upstream: TP53 activates (+) APC by transcription regulation. Investigators also found that phosphorylation of the  Ser15 and Ser392 residues conferred p53 activation of  the adenomatosis polyposis coli (APC) gene, whereas  non-phosphorylated p53 served as a repressor of APC. [Riley 2008, PMID 18431400]
Upstream: MIR135B inhibits (-) APC. Luciferase activity assay [Nagel 2008, PMID 18632633]
Upstream: MIR27A inhibits (-) APC by mrna stability [Wang 2010, PMID 20708603]
Upstream: PPP2CA inhibits (-) APC by dephosphorylation [Ikeda 2000, PMID 10698523]
Upstream: GSK3B activates (+) APC by phosphorylation [Ikeda 2000, PMID 10698523]
Upstream: CycA-Cdk2 inhibits (-) APC by phosphorylation [Beamish 2009, PMID 19703905]
Upstream: CK2 activates (+) APC by phosphorylation [Hildesheim 2005, PMID 15649893]
Upstream: PKA (PRKA) inhibits (-) APC by phosphorylation [Hildesheim 2005, PMID 15649893]
Downstream: APC inhibits (-) POLB [Narayan 2005, PMID 15548520] [Jaiswal 2006, PMID 17176113]
Downstream: APC inhibits (-) FEN1 by mrna stability [Jaiswal 2006, PMID 17176113] [Narayan 2005, PMID 15548520]
Downstream: APC activates (+) the regulation of CTNNB1 by SCF-beta-TrCP by physical interaction, acting on CTNNB1 [Su 2008, PMID 19061640]
Downstream: APC inhibits (-) CTNNB1 by physical interaction [Yang 2006, PMID 16798748]
Downstream: APC inhibits (-) LEF/TCF-BETA CATENIN by physical interaction, acting on CTNNB1 [Korinek 1997, PMID 9065401]
Interacts with: SPECC1L (Y2H) [PMID 20936779]; HNRNPM (Y2H) [PMID 20936779]; NEB (Y2H) [PMID 20936779]; MYH11 (Y2H) [PMID 20936779]; MYH10 (Y2H) [PMID 20936779]; MYO6 (Y2H) [PMID 20936779]; TRIM28 (Y2H) [PMID 17145710]; NAV3 (Y2H) [PMID 20936779]; NAV1 (Y2H) [PMID 20936779]; NAV2 (Y2H) [PMID 20936779]; NUP153 (Y2H) [PMID 20936779]; RANBP9 (Y2H) [PMID 20936779]; SETDB1 (Y2H) [PMID 20936779]; ATOSA (Y2H) [PMID 20936779]; ND4 (Y2H) [PMID 20936779]; FHOD1 (Y2H) [PMID 20936779]; CYTH2 (Y2H) [PMID 20936779]; SIAH1 (IP) [PMID 11389840, 16713569]; SMC3 (Y2H) [PMID 20936779]; HGS (Y2H) [PMID 20936779]; AGFG1 (Y2H) [PMID 20936779]; MCM3AP (Y2H) [PMID 20936779]; FBXO30 (Y2H) [PMID 20936779]; ING5 (Y2H) [PMID 20936779]; TAF1 (Y2H) [PMID 20936779]
Interacts with: MBD5 (Y2H) [PMID 20936779]; TRIM21 (Y2H) [PMID 20936779]; SEC23A (Y2H) [PMID 17145710]; CGNL1 (Y2H) [PMID 20936779]; COG5 (Y2H) [PMID 20936779]; SPTBN1 (Y2H) [PMID 20936779]; SPTBN2 (Y2H) [PMID 20936779]; ANXA7 (Y2H) [PMID 20936779]; PNISR (Y2H) [PMID 20936779]; KIAA1328 (Y2H) [PMID 20936779]; EXPH5 (Y2H) [PMID 20936779]; TPR (Y2H) [PMID 20936779]; ZNF106 (Y2H) [PMID 20936779]; AP2B1 (Y2H) [PMID 20936779]; ACTN1 (Y2H) [PMID 20936779]; RPS27 (Y2H) [PMID 20936779]; ADGRL1 (Y2H) [PMID 20936779]; MACF1 (Y2H) [PMID 20936779]; PPP1R13B (Y2H) [PMID 20936779]; DDB1 (Y2H) [PMID 17145710]; MAPRE1 (Y2H) [PMID 17145710]; KIFAP3 (IP) [PMID 16713569]; EPAS1 (Y2H) [PMID 20936779]; NUP54 (Y2H) [PMID 20936779]; MCM5 (Y2H) [PMID 17145710]
Interacts with: LAMA3 (Y2H) [PMID 20936779]; LAMA4 (Y2H) [PMID 20936779]; CTNNB1 (IP) [PMID 15327769, 17145710, 17318191]; CTNNA1 (Y2H) [PMID 20936779]; KIF5B (Y2H) [PMID 20936779]; KRT1 (Y2H) [PMID 17145710]; CTBP1 (IP) [PMID 15525529]; KRT5 (Y2H) [PMID 20936779]; KRT15 (Y2H) [PMID 20936779]; KRT17 (Y2H) [PMID 20936779]; KRT9 (Y2H) [PMID 17145710]; KRT13 (Y2H) [PMID 20936779]; KRT14 (Y2H) [PMID 20936779]; KRT19 (Y2H) [PMID 20936779]; CSNK1E (Y2H) [PMID 17145710]; CREBBP (Y2H) [PMID 20936779]; JUP (Y2H) [PMID 20936779]; IGHA1 (Y2H) [PMID 17145710]; YWHAZ [PMID 15161933]; NUP214 (Y2H) [PMID 20936779]; HSPA5 (Y2H) [PMID 20936779]; NCKAP5 (Y2H) [PMID 20936779]; CTNNBIP1 (Y2H) [PMID 17145710]; COG4 (Y2H) [PMID 20936779]; GIGYF2 (Y2H) [PMID 20936779]
Interacts with: SEC31A (Y2H) [PMID 20936779]; SNRNP200 (Y2H) [PMID 20936779]; RBM4B (Y2H) [PMID 20936779]; ERBIN (Y2H) [PMID 20936779]; SCRIB [PMID 16611247]; PSMD1 (Y2H) [PMID 20936779]; PPP2R5A (Y2H) [PMID 10092233]; RANBP2 (Y2H) [PMID 20936779]; NUP58 (Y2H) [PMID 20936779]; POM121 (Y2H) [PMID 20936779]; SYNE1 (Y2H) [PMID 20936779]; KRT23 (Y2H) [PMID 20936779]; NUP42 (Y2H) [PMID 20936779]; NOSTRIN (Y2H) [PMID 20936779]; NUP98 (Y2H) [PMID 20936779]; ANKRD17 (Y2H) [PMID 20936779]; CAPZA2 (Y2H) [PMID 17145710]; DST (Y2H) [PMID 20936779]; C4A (Y2H) [PMID 20936779]; GOLGA2 (Y2H) [PMID 20936779]; SFN [PMID 15778465]; FLNA (Y2H) [PMID 20936779]